MNXR191000: Fatty acid CoA ligase dodecanoate peroxisomal

Reaction: dodecanoyl-CoA (MNXM1092909) + diphosphate (MNXM11) + AMP (MNXM728294) = ATP (MNXM3) + dodecanoate (MNXM402) + CoA (MNXM727276)
Mass and charge balanced.
EC numbers: 6.2.1.2 (medium-chain acyl-CoA ligase); 6.2.1.3 (long-chain-fatty-acid--CoA ligase)

The same reaction in each source database:
- BiGG FACOAL120p (Fatty acid CoA ligase dodecanoate peroxisomal): AMP C10H12N5O7P + Dodecanoyl-CoA (n-C12:0CoA) + Diphosphate = ATP C10H12N5O13P3 + Coenzyme A + Dodecanoate (n-C12:0)
- BiGG HMR_0188 (Long-Chain-Fatty-Acid Coenzyme A Ligase): AMP C10H12N5O7P + Dodecanoyl-CoA (n-C12:0CoA) + Diphosphate = ATP C10H12N5O13P3 + Coenzyme A + Dodecanoate (n-C12:0)
- BiGG HMR_2942 (Long-Chain-Fatty-Acid Coenzyme A Ligase): AMP C10H12N5O7P + Diphosphate + Dodecanoyl-CoA (n-C12:0CoA) = Coenzyme A + ATP C10H12N5O13P3 + Dodecanoate (n-C12:0)
- MetaCyc RXN-16393: laurate + coenzyme A + ATP => lauroyl-CoA + diphosphate + AMP
- Rhea 33623: dodecanoate + ATP + CoA = dodecanoyl-CoA + AMP + diphosphate
- SABIO-RK 10951: ATP + Coenzyme A + Dodecanoate = Diphosphate + AMP + Lauroyl-CoA
- ModelSEED rxn09452 (acyl-coenzyme A ligase; ACS3; FAA1; LCFA synthetase; Long-chain-fatty-acid--CoA ligase 1; RXN-7904.c.soyexp.DODECANOATE_LAUROYLCOA-CPD; acid:CoA ligase (AMP-forming); acyl coa transferase (c12:0); acyl coenzyme A synthetase; acyl-CoA ligase; acyl-CoA synthetase; acyl-activating enzyme; arachidonyl-CoA synthetase; fatty acid CoA ligase; fatty acid elongase; fatty acid thiokinase (long chain); fatty acyl-coenzyme A synthetase; fatty-acid--CoA ligase (dodecanoate); lignoceroyl-CoA synthase; long chain fatty acyl-CoA synthetase; long-chain acyl CoA synthetase; long-chain acyl-CoA synthetase I; long-chain acyl-CoA synthetase II; long-chain acyl-coenzyme A synthetase; long-chain fatty acyl coenzyme A synthetase; long-chain-fatty-acid-CoA ligase; oleoyl-CoA synthetase; palmitoyl coenzyme A synthetase; palmitoyl-CoA ligase; palmitoyl-CoA synthase; pristanoyl-CoA synthetase; stearoyl-CoA synthetase; thiokinase): ATP + CoA + ddca = PPi + AMP + H+ + Lauroyl-CoA
- ModelSEED rxn39078 (fatty-acid--CoA ligase (dodecanoate), peroxisomal; ACS3; FAA1; FACOAL120p; LCFA synthetase; Long-chain-fatty-acid--CoA ligase 1; acid:CoA ligase (AMP-forming); acyl coa transferase (c12:0); acyl coenzyme A synthetase; acyl-CoA ligase; acyl-CoA synthetase; acyl-activating enzyme; acyl-coenzyme A ligase; arachidonyl-CoA synthetase; fatty acid CoA ligase; fatty acid elongase; fatty acid thiokinase (long chain); fatty acyl-coenzyme A synthetase; fatty-acid--CoA ligase (dodecanoate); lignoceroyl-CoA synthase; long chain fatty acyl-CoA synthetase; long-chain acyl CoA synthetase; long-chain acyl-CoA synthetase I; long-chain acyl-CoA synthetase II; long-chain acyl-coenzyme A synthetase; long-chain fatty acyl coenzyme A synthetase; long-chain-fatty-acid-CoA ligase; oleoyl-CoA synthetase; palmitoyl coenzyme A synthetase; palmitoyl-CoA ligase; palmitoyl-CoA synthase; pristanoyl-CoA synthetase; stearoyl-CoA synthetase; thiokinase): ATP + CoA + ddca = PPi + AMP + H+ + Lauroyl-CoA
- VMH HMR_0188: ATP + Coenzyme A + laurate => AMP + Diphosphate + Dodecanoyl-CoA (n-C12:0CoA)
- VMH HMR_2942: ATP + Coenzyme A + laurate => AMP + Diphosphate + Dodecanoyl-CoA (n-C12:0CoA)
